Emerin-actin-NMI-(alphaII)spectrin complex
Homo sapiens, CORUM

Functions: nucleus
Disease: Emerin is involved in Emery-Dreifuss muscular dystrophy (EDMD).
Purification: affinity chromatography technology; molecular sieving; ion exchange chromatography
Reference: PMID 17620012

Subunits (4):
- NMI (N-myc and STAT interactor): N-myc-interactor
- SPTAN1 (spectrin alpha, non-erythrocytic 1): Spectrin alpha chain, non-erythrocytic 1
- ACTB (actin beta): Actin, cytoplasmic 1
- EMD (emerin): Emerin
